Pathway figure: Autoinflammatory Disease Reloaded: A Clinical Perspective
Paper: Autoinflammatory Disease Reloaded: A Clinical Perspective. Daniel L. Kastner, et al. Cell. ;140(6):784-790. PMC3541025, F1
Text mining of the figure suggests these Homo sapiens genes: PSTPIP1, NLRP3, RAC1, IL1R1
Text mining of the figure suggests these Mus musculus genes: Pstpip1, Nlrp3, Rac1

Caption: Several mendelian autoinflammatory diseases are caused by mutations in genes encoding proteins that directly or indirectly regulate interleukin -1β (IL-1β), an important mediator of fever and inflammation. The NLRP3 inflammasome is one of the macromolecular complexes by which IL-1β is activated in monocytes, and is comprised of NLRP3, ASC, and caspase-1. Several endogenous “danger signals,” such as monosodium urate or calcium pyrophosphate dihydrate crystals, asbestos, silica, amyloid β, and ATP, as well as bacterial toxins, activate the NLRP3 inflammasome through pathways that have not been well-defined but may involve reactive oxygen species (ROS) and cathepsin B. With inflammasome activation, caspase-1 (IL-1β converting enzyme) cleaves pro-IL-1β into its biologically active form. Secreted IL-1β can act in an autocrine or paracrine fashion through the IL-1 receptor. The IL-1 receptor antagonist (IL-1Ra) is a naturally occurring antagonist of the binding of IL-1β to its receptor. Through mechanisms that have not been thoroughly elucidated, PSTPIP1 and pyrin may influence inflammasome activity (; ; ). Mevalonate kinase may also modulate inflammasome activity through the Rac1/PI3K/PKB pathway (). Muckle-Wells syndrome is caused by activating mutations in NLRP3 itself, and manifests a hives-like skin rash. The deficiency of the IL-1 receptor antagonist (DIRA) is caused by recessive loss-of-function mutations in IL-1Ra, and presents in infancy with diffuse pustular skin lesions. Image from Copyright ©2009 Massachusetts Medical Society. All rights reserved. The syndrome of pyogenic arthritis with pyoderma gangrenosum and acne (PAPA) is caused by missense mutations in PSTPIP1. A typical lesion of pyoderma gangrenosum is shown. The hyperimmunoglobulinemia D with periodic fever syndrome (HIDS) is caused by inactivating mutations in mevalonate kinase. Patients with HIDS have episodes of fever and a diffuse macular papular rash.
